Reaction: fluoride + CO2 + H(+) + protoanemonin = 3-Fluoro-cis,cis-muconate
Mass and charge balanced.
Compounds:
- fluoride (MNXM1092965; chebi:17051), F, charge -1, SMILES [F-]
- CO2 (MNXM13; chebi:16526), CO2, charge 0, SMILES O=C=O
- H(+) (MNXM1; mnx:PROTON), H, charge 1, SMILES [H+]
- protoanemonin (MNXM6408; chebi:28906), C5H4O2, charge 0, SMILES C=C1C=CC(=O)O1
- 3-Fluoro-cis,cis-muconate (MNXM6796; chebi:80516), C6H5FO4, charge 0, SMILES O=C(O)/C=C\C(F)=C/C(=O)O

The same reaction in each source database:
- SABIO-RK: 3-Fluoro-cis,cis-muconate = CO2 + Protoanemonin + HF

Names: muconate cycloisomerase
EC numbers: 5.5.1.1 (muconate cycloisomerase)
Source identifiers: SABIO-RK 10406
MetaNetX MNXR129690
